EC 1.14.19.1: stearoyl-CoA 9-desaturase (BRENDA) (part 12 of 17)
Reaction: stearoyl-CoA + 2 ferrocytochrome b5 + O2 + 2 H+ = oleoyl-CoA + 2 ferricytochrome b5 + 2 H2O

Function (continued):
- malfunction (dysregulation of stearoyl-CoA desaturase 1 likely contributes to obesity associated metabolic disturbances. Effect of genetic ablation of SCD1 in 3T3-L1 adipocytes on membrane microdomain lipid composition at the species-specific level, overview. 90% reduction in scd1 mRNA expression, caused by siRNA expression, leads to altered cellular lipid composition, SCD1 knockout modifies the acyl chain composition of lipids, as well as the lipid composition per se of membrane microdomains in 3T3-L1 adipocytes.The effects of SCD1 knockout are not limited to alterations in 16:0 and 18:0 fatty acids. Cholesterol content is unchanged although decreases in other lipids result in cholesterol accounting for a higher proportion of lipid in the membranes. This is associated with decreased membrane lateral diffusion. An increased ratio of 24:0 to 24:1 in ceramide, mono- and dihexosylceramide, and sphingomyelin likely also contributes to this decrease in lateral diffusion. Lipidomic profiling is targeted to specific membrane microdomains, overview. A decrease in phospholipids containing arachidonic acid is observed. Given the high degree of structural flexibility of this acyl chain this will influence membrane lateral diffusion, and is likely responsible for the transcriptional activation of Lands' cycle enzymes lpcat3 and mboat7); Mus musculus [Rodriguez-Cuenca 2016]
- malfunction (enzyme inhibition by genetic and chemical tools is detrimental for parasite development. The partial ablation of the enzyme inhibits drastically the parasite growth); Trypanosoma brucei [Alloatti 2011]
- malfunction (inhibition of SCD1 activity represents a potential novel approach for the treatment of metabolic diseases such as obesity, type 2 diabetes and dyslipidemia, as well as skin diseases, acne and cancer); Mus musculus, Homo sapiens [Sun 2015]
- malfunction (loss of SCD-1 activity induces complex changes in the fatty acid composition of membrane lipids which are not restricted to the MUFA/SFA ratio. SCD-1 deficiency induces insulin signaling in peripheral tissues, namely phosphorylation of insulin receptor and insulin receptor substrates (IRS)1 and 2. Association of IRS isoforms with the regulatory subunit of phosphatidylinositol-3-kinase (PI3K) promotes the synthesis of phosphatidylinositol-3,4,5-trisphoshates (PIP3) as membrane anchor sites for the serine/threonine kinase Akt. SCD-1 inhibition suppressed starvation-induced autophagy in mouse embryonic fibroblasts and palmitate-induced autophagy in rat pancreatic beta-cells apparently by disturbing autophagosome-lysosome fusion); Mus musculus [Koeberle 2016]
- malfunction (loss of SCD-1 activity induces complex changes in the fatty acid scomposition of membrane lipids which are not restricted to the MUFA/SFA ratio. SCD-1 deficiency induces insulin signaling in peripheral tissues, namely phosphorylation of insulin receptor and insulin receptor substrates (IRS)1 and 2. Association of IRS isoforms with the regulatory subunit of phosphatidylinositol-3-kinase (PI3K) promotes the synthesis of phosphatidylinositol-3,4,5-trisphoshates (PIP3) as membrane anchor sites for the serine/threonine kinase Akt); Homo sapiens [Koeberle 2016]
- malfunction (reduced SCD1 activity in the liver causes endoplasmic reticulum stress that is only normalized by exogenous or endogenous oleate but not palmitoleate. SCD1 deficiency-mediated glucose uptake in skeletal muscle and brown adipose tissue feeds toward glycogen synthesis. Localized and systemic SCD1 deficiency increases glucose uptake in white adipose tissue through apparently different mechanisms involving GLUT1 and GLUT4, respectively); Homo sapiens [ALJohani 2017]
- malfunction (reduced SCD1 activity in the liver causes endoplasmic reticulum stress that is only normalized by exogenous or endogenous oleate but not palmitoleate. SCD1 deficiency-mediated glucose uptake in skeletal muscle and brown adipose tissue feeds toward glycogen synthesis. Localized and systemic SCD1 deficiency increases glucose uptake in white adipose tissue through apparently different mechanisms involving GLUT1 and GLUT4, respectively. Liver-specific SCD1 KO mice exhibit different phenotypes compared to skin-specific SCD1 KO mice, suggesting that SCD1 products, monounsaturated fatty acids, carry out different functions in different tissues. Global SCD1 KO mice are protected against high carbohydrate diet and high fat diet-induced adiposity and hepatic steatosis. Liver-specific SCD1 knockout mice fed high-fat diet show a significant reduction of white adipose tissue weights compared with control mice. Hepatic SCD1 deficiency causes a significant reduction in hepatic lipogenic gene expression and reduced de novo lipogenesis associated with reduced hepatic triglyceride secretion. Skin-specific knockout mice show protection against high-fat diet-induced adiposity along with increased energy expenditure expected to be sufficient to counter increased calorie intake associated with feeding high-fat diet. In addition, similar to SCD1 global KO mice, skin-specific KO mice are hyperphagic and maintain lean phenotype accompanied by protection against extended high-fat diet feeding-induced insulin resistance. Skin-specific KO mice exhibit increased cold sensitivity and died within 3 h of cold exposure due to hypoglycemia. SCD1 isozyme-specific knockout phenotypes with respect to the other isozymes, detailed overview); Mus musculus [ALJohani 2017]
- malfunction (reduction of SCD1 activity and mRNA expression impaired the formation of cell membrane lipids with the decrease of fatty acid biosynthesis and desaturation, leading to cease cancer cell proliferation and induction of cell apoptosis. Inhibition of stearoyl-CoA desaturase 1 (SCD1) effectively suppresses tumor cell proliferation and induce apoptosis in numerous neoplastic lesions, SCD1-mediated anti-tumor effect. Endo-lipid messenger ceramides play a critical role in tumor fate modulated by SCD1 inhibition. Inhibition of SCD1 activity promotes apoptosis attributed to mitochondria dysfunctions, upregulation of reaction oxygen species (ROS), alteration of mitochondrial transmembrane potential, and translocation of mitochondrial protein cytochrome C in colorectal cancer cells. These effects are mediated by intracellular ceramide signals through induction of ceramide biosynthesis, rather than exclusive saturated fatty acid accumulation. Inhibitor A939 dramatically increases intracellular long-chain saturated ceramide levels including C18:0 ceramide, C20:0 ceramide, C22:0 ceramide, and C24:0 ceramide, while it slightly increases middle-chain saturated ceramide C16:0 and does not affect monounsaturated C24:1 ceramide); Homo sapiens [Chen 2016]
- malfunction (siRNA against SCD1 exacerbates the apoptosis); Mus musculus [Iwai 2016]
- malfunction (stearoyl-CoA desaturase 1 (SCD-1) inhibition blocks hepatitis C virus replication and formation of hepatitis C virus-induced specialized membranes. Inhibition of stearoyl-CoA desaturase 1 halts the biosynthesis of unsaturated fatty acids, such as oleic acid, and negatively modulates HCV replication. Unsaturated fatty acids play key roles in membrane curvature and fluidity, SCD-1 inhibition disrupts the integrity of membranous HCV replication complexes and renders HCV RNA susceptible to nuclease-mediated degradation); Homo sapiens [Lyn 2014]
- malfunction (stearoyl-CoA desaturase 1 deficiency is coupled with an extreme cold sensitivity and significantly increased skin inflammation); Mus musculus [Sampath 2014]
- malfunction (targeting SCD1 synergizes the effect of sorafenib both in vitro and in vivo. The endoplasmic reticulum stress-induced unfolded protein response is upregulated in SCD1-knockdown cells. Suppression of SCD1 forces liver cancer stem cells to differentiate via the induction of endoplasmic reticulum stress, which results in their enhanced sensitivity to sorafenib both in vitro and in vivo. SCD1 knockdown reduces stem/progenitor characteristics of hepatocellular carcinoma cells); Homo sapiens [Ma 2017]
- malfunction (the ablation of enzyme activity has an immediate and profound impact on the fatty acid content of cell lipids. Enzyme inhibition alters the epidermal growth factor-dependent signaling mechanism, decreases the mobility of fluid domains in plasma membranes, and reduces EGF-induced proliferation in lung cancer cells); Homo sapiens [Nashed 2012]
- metabolism (SCD is critical in the biosynthesis of triglycerides, cholesterol esters, wax esters, and 1-alkyl-2,3-diacylglycerol); Mus musculus [Paton 2009]
- metabolism (cross-talk of SCD1-mediated lipid pathway and endo-ceramide biosynthesis pathway, indicating roles of ceramide signals in SCD1-mediated anti-tumor property); Homo sapiens [Chen 2016]
- metabolism (isozyme SCD1 has a role in adipogenesis and lipid biosynthesis); Mus musculus, Homo sapiens [ALJohani 2017]
- metabolism (sex-pheromone biosynthesis); Dendrolimus punctatus [Lienard 2010]
- metabolism (stearoyl-CoA desaturase 1 is the rate-limiting enzyme in the biosynthesis of monounsaturated fatty acids and a risk factor of diabetes); Mus musculus [Yokoyama 2012]
- metabolism (stearoyl-CoA desaturase-1 (SCD1) plays an important role in lipid metabolism); Mus musculus, Homo sapiens [Sun 2015]
- metabolism (survival and stress-activated signaling pathways are regulated by SCD-1, molecular link between SCD-1 activity and cell signaling, overview); Mus musculus, Homo sapiens [Koeberle 2016]
- metabolism (the enzyme is involved in the metabolism of free fatty acids); Mus musculus [Iwai 2016]
- metabolism (the enzyme is necessary for proper liver, adipose tissue, and skeletal muscle lipid metabolism); Mus musculus [Stamatikos 2013]
- physiological function (SCD-1 knockout mice show reduced body adiposity, increased insulin sensitivity, leanness, increased metabolic rate, and resistance to diet-induced obesity); Mus musculus [Paton 2009]
- physiological function (SCD1 knockout mice on the methionine-choline-deficient diet have decreased steatosis and markedly increased hepatocellular apoptosis, liver injury, and fibrosis compared with the SCD-expressing mice); Mus musculus [Li 2009b]
- physiological function (Scd1 null mice are more susceptible to dextran sulfate sodium treatment than wild type mice, while oleic acid feeding and in vivo SCD1 rescue with SCD1 adenovirus alleviates the dextran sulfate sodium-induced phenotype); Mus musculus [Chen 2008]
- physiological function (absence of stearoyl-CoA desaturase-1 leads to chronic inflammation of the skin and increased susceptibility to atherosclerosis, while also increasing plasma inflammatory markers, but does not promote dextran sulfate sodium-induced acute colitis); Mus musculus [Macdonald 2009]
- physiological function (both SCD genes from an Antarctic marine copepod encode a functional desaturase that is capable of increasing the amounts of palmitoleic acid and oleic acid in a prokaryotic expression system); Tigriopus kingsejongensis [Jung 2016]
- physiological function (cumulus cells can desaturate the potentially toxic stearic acid into oleic acid via stearoyl-CoA desaturase (SCD) activity, cumulus cells protect the oocyte against toxicity by saturated fatty acids. Stearoyl-CoA desaturase 1 activity is related with increased lipid storage in cumulus cells. The level of SCD protein expression in cumulus cells does not change when cumulus-oocyte complexes (COCs) are exposed to saturated stearic acid during maturation); Bos taurus [Aardema 2017]
- physiological function (enzyme expression is important in regulating lipid bilayer fluidity, increasing triglyceride formation, and enabling lipogenesis and may protect against saturated fatty acids-induced lipotoxicity); Mus musculus [Stamatikos 2013]
- physiological function (key regulator of lipid fatty acid composition); Homo sapiens [Igal 2010]
- physiological function (mice lacking Scd1 are protected from obesity and insulin resistance and are characterized by decreased fatty acid synthesis and increased fatty acid oxidation); Mus musculus [Flowers 2009]
- physiological function (mice with a skin-specific deletion of SCD1 (SKO) have significantly increased energy expenditure, are protected from high fat diet-induced obesity, and display marked sebaceous gland hypoplasia and depletion of sebaceous lipids. SKO mice display severe cold intolerance because of rapid depletion of fuel substrates, including hepatic glycogen, to maintain core body temperature. Unlike mice globally deficient in SCD1, SKO mice have an intact hepatic lipogenic response to acute high carbohydrate feeding); Mus musculus [Sampath 2009]
- physiological function (oleic acid stimulation of motility of human extravillous trophoblast cells is mediated by stearoyl-CoA desaturase-1 activity. SCD1 is a key enzyme involved in oleic acid-induced migration of HTR8/SVneo cells. Regulatory effects of oleic acid and SCD1 on oxidative stress in HTR8/SVneo cells, effects of oleic acid and elaidic acid on proliferation and migration of HTR8/SVneo cell lines, overview); Homo sapiens [Yang 2017]
- physiological function (skin stearoyl-CoA desaturase 1 regulates skin integrity and energy balance); Mus musculus [Sampath 2014]
- physiological function (stearoyl-CoA desaturase (SCD) introduces the first double bond into saturated fatty acyl-CoAs. Since the monounsaturated products of SCD are key precursors of membrane phospholipids, cholesterol esters, and triglycerides, SCD is pivotal in fatty acid metabolism); Mus musculus [Bai 2015]
- physiological function (stearoyl-CoA desaturase (SCD), the central enzyme in the biosynthesis of monounsaturated fatty acids, introduces a cis-DELTA9 double bond into saturated fatty acids. SCD-1 induces adaptive stress signaling that maintains cellular persistence and fosters survival and cellular functionality under distinct pathological conditions. Function, regulation, structure and mechanism of SCD-1, molecular mechanisms and potential lipid factors that link SCD-1 activity with initial signal transduction, overview. SCD-1 is the major isoenzyme responsible for monounsaturated fatty acid biosynthesis in most rodent tissues. SCD-1 is critical for cell proliferation, especially in hyperproliferative cells, such as cancer cells. Another mechanism bywhich SCD-1 modulates overall lipid metabolism depends on the negative regulation of the lipogenic transcription factor SREBP-1c, thereby reducing lipid biosynthesis and enhancing beta-oxidation of fatty acids. SCD-1 has a dual function in the regulation of autophagy by either promoting or inhibiting autophagy depending on the experimental settings and stress conditions); Mus musculus [Koeberle 2016]
- physiological function (stearoyl-CoA desaturase (SCD), the central enzyme in the biosynthesis of monounsaturated fatty acids, introduces a cis-DELTA9 double bond into saturated fatty acids. SCD-1 induces adaptive stress signaling that maintains cellular persistence and fosters survival and cellular functionality under distinct pathological conditions. The enzyme is a key player that links lipid metabolism with adaptive stress signaling and multiple diseases such as metabolic syndrome, skin disorders, cardiovascular disease and cancer. Function, regulation, structure and mechanism of SCD-1, molecular mechanisms and potential lipid factors that link SCD-1 activity with initial signal transduction, overview. SCD-1 is the major isoenzyme responsible for monounsaturated fatty acid biosynthesis in most human tissues. SCD-1 is critical for cell proliferation, especially in hyperproliferative cells, such as cancer cells. Another mechanism bywhich SCD-1 modulates overall lipid metabolism depends on the negative regulation of the lipogenic transcription factor SREBP-1c, thereby reducing lipid biosynthesis and enhancing beta-oxidation of fatty acids. SCD-1 has a dual function in the regulation of autophagy by either promoting or inhibiting autophagy depending on the experimental settings and stress conditions); Homo sapiens [Koeberle 2016]
- physiological function (stearoyl-CoA desaturase 1 is a lipogenic enzyme important for the regulation of membrane lipid homeostasis. The enzyme catalyses the insertion of a cis double bond in 12-19 carbon saturated fatty acids, thereby converting them to monounsaturated fatty acids. Through this activity, SCD1 helps to regulate the ratio of saturated to monounsaturated acyl chains in membrane lipids influencingmembrane fluidity and functionality, both essential for maintaining cellular integrity. Adaptive homeostatic mechanisms to ensure partial maintenance of the biophysical properties of membranes likely occur at a post-transcriptional level); Mus musculus [Rodriguez-Cuenca 2016]
- physiological function (stearoyl-CoA desaturase is a key enzyme in the biosynthesis of oleic acid, role of SCD-1 in the fatty acid biosynthesis pathway, schematic overview. SCD-1 catalyzes the fatty acids desaturation at carbon-9 forming a cis-double bond. The SCD-1 produced products, palmitoleoyl-CoA (C16:1) and oleoyl-CoA (C18:1), are directly incorporated in triglycerides, cholesterol esters, and phospholipids. These lipids are crucial to the formation of cytosolic lipid droplets, luminal lipid domains, and lipid-rich membranes, which are platforms for hepatitis C virus replication and assembly. Analysis of the influence of SCD-1 on the nuclease and detergent resistant properties of viral RNA at replication complexes); Homo sapiens [Lyn 2014]
- physiological function (stearoyl-CoA desaturase regulates liver tumorinitiating cells and resistance to sorafenib, a drug in treatment of hepatocellular carcinoma, via modulation of endoplasmic reticulum stress-induced differentiation, functional roles of SCD1 in regulating liver tumor-initiating cells and sorafenib resistance, SCD1 maintains liver tumor-initiating cells by suppressing differentiation intervening in the differentiation process, overview); Homo sapiens [Ma 2017]
- physiological function (stearoyl-CoA desaturase-1 (SCD1) catalyzes saturated fatty acids to DELTA-9 monounsaturated fatty acids, e.g. converting palmitic acid (C16:0) to palmitoleic acid (C16:1) or converting stearic acid (C18:0) to oleic acid (C18:1). SCD1 is necessary to stimulate lipid biosynthesis to supply new phospholipids for cell membrane biogenesis in cell cycle process of mitosis); Homo sapiens [Chen 2016]
- physiological function (stearoyl-CoA desaturase-1, SCD1, is an enzyme that desaturates satruated fatty acids (SFA), converting them to monounsaturated fatty acids (MUFAs), leading to the formation of neutral lipid droplets. SCD1 activity protects cells against lipotoxicity-mediated apoptosis in proximal tubular cells. In culture, retrovirus-mediated overexpression of SCD1 or MUFA treatment significantly ameliorates saturated fatty acid-induced apoptosis in proximal tubular epithelial cells by enhancing intracellular lipid droplet formation. Both overexpression of SCD1 and monounsaturated fatty acid treatment reduces SFA-induced apoptosis via reducing endoplasmic reticulum stress in cultured proximal tubular epithelial cells); Mus musculus [Iwai 2016]
- physiological function (stearoyl-coenzyme A desaturase 1 (SCD1) is a central regulator of fuel metabolism. SCD1 catalyzes the synthesis of monounsaturated fatty acids (MUFAs), mainly oleate and palmitoleate, which are important in controlling weight gain in response to feeding high carbohydrate diets, role of SCD1 isoform in the regulation of lipid and glucose metabolism in metabolic tissues. SCD1 products, oleate and palmitoleate, have different metabolic properties. Palmitoleate reduces hepatic lipogenesis and improves insulin sensitivity, while oleate promotes ectopic fat accumulation and increases glucose intolerance. Hepatic oleate, but not palmitoleate, regulates body weight. Exercise increases SCD1 activity in skeletal muscle, indicating increased fatty acid synthesis, and is proposed to be protective against weight gain); Mus musculus, Homo sapiens [ALJohani 2017]
- physiological function (the enzyme activity is the most critical determinant of the monounsaturated/saturated fatty acid balance in cancer cells); Homo sapiens [Nashed 2012]

Expression:
- SCD-1 is not upregulated in HAEC cells upon palmitate treatment; Homo sapiens [Peter 2008]
- down-regulated (higher levels of stearoyl lysophosphatidylcholine and lower levels of oleoyl lysophosphatidylcholine in dextran sulfate sodium-treated mice compared to controls lead to the identification of dextran sulfate sodium-elicited inhibition of SCD1 expression in liver, Citrobacter rodentium-induced colitis and lipopolysaccharide treatment also suppresses SCD1 expression in liver); Mus musculus [Chen 2008]
- down-regulated (intracerebroventricular glucose administration strongly decreases hepatic Scd1); Mus musculus [Flowers 2009]
- down-regulated (mRNA level reduced in diabetic Zucker diabetic fatty islets); Rattus norvegicus [Green 2011]
- SCD1 expression is induced by palmitate, high SCD1 inducibility is associated with a low inflammatory and endoplasmic reticulum stress response to palmitate exposure (up-regulated); Homo sapiens [Peter 2009]
- up-regulated (C-reactive protein concentrations are positively associated with estimated SCD-1 activity); Homo sapiens [Petersson 2008]
- up-regulated (SCD-1 expression is about 2fold upregulated in coronary artery smooth muscle cells, myotubes, and Hep-G2 cells at 0.5 mM palmitate, SCD-1 is upregulated using 0.01 mM TO-901317 in HAEC cells, inhibition of SCD-1 with cis-10,trans-12-conjugated linoleic acid blocks the upregulating effect of TO-901317); Homo sapiens [Peter 2008]
- up-regulated (chronic food restriction and chronic food restriction/refeeding cause increased expression); Rattus norvegicus [Turyn 2010]
- up-regulated (dietary saturated fat strongly induces Scd1 expression); Mus musculus [Flowers 2009]
- up-regulated (enzyme SCD1 is 28fold upregulated in enriched liver tumor-initiating cell populations and sporadically expressed in human hepatocellular carcinoma specimens, upregulation of SCD1 of self-renewing liver cancer cells in chemoresistant hepatospheres); Homo sapiens [Ma 2017]
- up-regulated (hepatic SCD1 expression increases in experimental steatosis resulting from high fat diet and decreases in a methionine-choline-deficient dietary model of steatohepatitis resulting in the latter situation in significantly increased hepatic saturated fatty acid levels); Mus musculus [Li 2009b]
- up-regulated (isoform SCD-1 expression is dramatically induced in liver and heart in response to high-carbohydrate diet, SCD-1 expression is also induced by nuclear sterol regulatory element-binding protein-1 via the sterol regulatory element in its promoter, in aortic endothelial cells liver X receptor beta activation increases SCD-1 mRNA and protein expression); Mus musculus [Paton 2009]
- up-regulated (linolenic acid and eicosapentaenoic acid decrease SCD mRNA (EC50 of 0.50 and 1.67 mM), whereas alpha-linolenic acid does not, GW-9662 at a pan-peroxisome proliferation activator receptor antagonistic dose does not obviate the effects of linolenic acid and eicosapentaenoic acid on SCD mRNA); Homo sapiens [Velliquette 2009]
- up-regulated (mRNA level increased in prediabetic Zucker diabetic fatty islets); Rattus norvegicus [Green 2011]
- up-regulated (the enzyme level is dramatically increased in high-fat diet-fed myeloid differentiation factor 88-deficient mice liver); Mus musculus [Yokoyama 2012]
- up-regulated (the enzyme level is increased in human lung tumors); Homo sapiens [Nashed 2012]
- up-regulated (there is a 53fold increase of SCD transcript expression level between 18 and 36 h during the late trophozoite stage); Plasmodium falciparum [Gratraud 2009]

References:
[Peter 2008] Peter, A.; Weigert, C.; Staiger, H.; Rittig, K.; Cegan, A.; Lutz, P.; Machicao, F.; Haering, H.U.; Schleicher, E. Induction of stearoyl-CoA desaturase protects human arterial endothelial cells against lipotoxicity (2008), Am. J. Physiol. Endocrinol. Metab., 295, E339-E349.
[Paton 2009] Paton, C.M.; Ntambi, J.M. Biochemical and physiological function of stearoyl-CoA desaturase (2009), Am. J. Physiol. Endocrinol. Metab., 297, E28-E37.
[Macdonald 2009] Macdonald, M.L.; Bissada, N.; Vallance, B.A.; Hayden, M.R. Absence of stearoyl-CoA desaturase-1 does not promote DSS-induced acute colitis (2009), Biochim. Biophys. Acta, 1791, 1166-1172.
[Flowers 2009] Flowers, M.T.; Ntambi, J.M. Stearoyl-CoA desaturase and its relation to high-carbohydrate diets and obesity (2009), Biochim. Biophys. Acta, 1791, 85-91.
[Petersson 2008] Petersson, H.; Basu, S.; Cederholm, T.; Riserus, U. Serum fatty acid composition and indices of stearoyl-CoA desaturase activity are associated with systemic inflammation: Longitudinal analyses in middle-aged men (2008), Br. J. Nutr., 99, 1186-1189.
[Chen 2008] Chen, C.; Shah, Y.M.; Morimura, K.; Krausz, K.W.; Miyazaki, M.; Richardson, T.A.; Morgan, E.T.; Ntambi, J.M.; Idle, J.R.; Gonzalez, F.J. Metabolomics reveals that hepatic stearoyl-CoA desaturase 1 downregulation exacerbates inflammation and acute colitis (2008), Cell Metab., 7, 135-147.
[Peter 2009] Peter, A.; Weigert, C.; Staiger, H.; Machicao, F.; Schick, F.; Machann, J.; Stefan, N.; Thamer, C.; Haering, H.U.; Schleicher, E. Individual stearoyl-CoA desaturase 1 expression modulates endoplasmic reticulum stress and inflammation in human myotubes and is associated with skeletal muscle lipid storage and insulin sensitivity in vivo (2009), Diabetes, 58, 1757-1765.
[Sampath 2009] Sampath, H.; Flowers, M.T.; Liu, X.; Paton, C.M.; Sullivan, R.; Chu, K.; Zhao, M.; Ntambi, J.M. Skin-specific deletion of stearoyl-CoA desaturase-1 alters skin lipid composition and protects mice from high fat diet-induced obesity (2009), J. Biol. Chem., 284, 19961-19973.
[Li 2009b] Li, Z.Z.; Berk, M.; McIntyre, T.M.; Feldstein, A.E. Hepatic lipid partitioning and liver damage in nonalcoholic fatty liver disease: role of stearoyl-CoA desaturase (2009), J. Biol. Chem., 284, 5637-5644.
[Velliquette 2009] Velliquette, R.; Gillies, P.; Kris-Etherton, P.; Green, J.; Zhao, G.; Vanden Heuvel, J. Regulation of human stearoyl-CoA desaturase by omega-3 and omega-6 fatty acids: Implications for the dietary management of elevated serum triglycerides (2009), J. Clin. Lipidol., 3, 281-288.
[Gratraud 2009] Gratraud, P.; Huws, E.; Falkard, B.; Adjalley, S.; Fidock, D.A.; Berry, L.; Jacobs, W.R.; Baird, M.S.; Vial, H.; Kremer, L. Oleic acid biosynthesis in Plasmodium falciparum: Characterization of the stearoyl-CoA desaturase and investigation as a potential therapeutic target (2009), PLoS ONE, 4, e6889.
[Lienard 2010] Lienard, M.A.; Lassance, J.M.; Wang, H.L.; Zhao, C.H.; Piskur, J.; Johansson, T.; Loefstedt, C. Elucidation of the sex-pheromone biosynthesis producing 5,7-dodecadienes in Dendrolimus punctatus (Lepidoptera: Lasiocampidae) reveals DELTA 11- and DELTA 9-desaturases with unusual catalytic properties (2010), Insect Biochem. Mol. Biol., 40, 440-452.
[Green 2011] Green, C.; Olson, L. Modulation of palmitate-induced endoplasmic reticulum stress and apoptosis in pancreatic beta-cells by stearoyl-CoA desaturase and Elovl6 (2011), Am. J. Physiol. Endocrinol. Metab., 300, 640-649.
[Igal 2010] Igal, R.A. Stearoyl-CoA desaturase-1: a novel key player in the mechanisms of cell proliferation, programmed cell death and transformation to cancer (2010), Carcinogenesis, 31, 1509-1515.
[Turyn 2010] Turyn, J.; Stojek, M.; Swierczynski, J. Up-regulation of stearoyl-CoA desaturase 1 and elongase 6 genes expression in rat lipogenic tissues by chronic food restriction and chronic food restriction/refeeding (2010), Mol. Cell. Biochem., 345, 181-188.
[Stamatikos 2013] Stamatikos, A.D.; Paton, C.M. Role of stearoyl-CoA desaturase-1 in skeletal muscle function and metabolism (2013), Am. J. Physiol. Endocrinol. Metab., 305, E767-E775.
[Alloatti 2011] Alloatti, A.; Gupta, S.; Gualdron-Lopez, M.; Nguewa, P.A.; Altabe, S.G.; Deumer, G.; Wallemacq, P.; Michels, P.A.; Uttaro, A.D. Stearoyl-CoA desaturase is an essential enzyme for the parasitic protist Trypanosoma brucei (2011), Biochem. Biophys. Res. Commun., 412, 286-290.
[Nashed 2012] Nashed, M.; Chisholm, J.W.; Igal, R.A. Stearoyl-CoA desaturase activity modulates the activation of epidermal growth factor receptor in human lung cancer cells (2012), Exp. Biol. Med. (Maywood), 237, 1007-1017.
[Yokoyama 2012] Yokoyama, S.; Hosoi, T.; Ozawa, K. Stearoyl-CoA desaturase 1 (SCD1) is a key factor mediating diabetes in MyD88-deficient mice (2012), Gene, 497, 340-343.
[Sampath 2014] Sampath, H.; Ntambi, J.M. The role of Stearoyl-CoA desaturase-1 in skin integrity and whole body energy balance (2014), J. Biol. Chem., 289, 2482-2488.
[Koeberle 2016] Koeberle, A.; Loeser, K.; Thuermer, M. Stearoyl-CoA desaturase-1 and adaptive stress signaling (2016), Biochim. Biophys. Acta, 1861, 1719-1726 .
[Aardema 2017] Aardema, H.; van Tol, H.T.A.; Wubbolts, R.W.; Brouwers, J.F.H.M.; Gadella, B.M.; Roelen, B.A.J. Stearoyl-CoA desaturase activity in bovine cumulus cells protects the oocyte against saturated fatty acid stress (2017), Biol. Reprod., 96, 982-992 .
[Sun 2015] Sun, S.; Zhang, Z.; Pokrovskaia, N.; Chowdhury, S.; Jia, Q.; Chang, E.; Khakh, K.; Kwan, R.; McLaren, D.G.; Radomski, C.C.; Ratkay, L.G.; Fu, J.; Dales, N.A.; Winther, M.D. Discovery of triazolone derivatives as novel, potent stearoyl-CoA desaturase-1 (SCD1) inhibitors (2015), Bioorg. Med. Chem., 23, 455-465 .
[Iwai 2016] Iwai, T.; Kume, S.; Chin-Kanasaki, M.; Kuwagata, S.; Araki, H.; Takeda, N.; Sugaya, T.; Uzu, T.; Maegawa, H.; Araki, S.I. Stearoyl-CoA desaturase-1 protects cells against lipotoxicity-mediated apoptosis in proximal tubular cells (2016), Int. J. Mol. Sci., 17, E1868 .
[Ma 2017] Ma, M.K.F.; Lau, E.Y.T.; Leung, D.H.W.; Lo, J.; Ho, N.P.Y.; Cheng, L.K.W.; Ma, S.; Lin, C.H.; Copland, J.A.; Ding, J.; Lo, R.C.L.; Ng, I.O.L.; Lee, T.K.W. Stearoyl-CoA desaturase regulates sorafenib resistance via modulation of ER stress-induced differentiation (2017), J. Hepatol., 67, 979-990 .
[Jung 2016] Jung, W.; Kim, E.J.; Han, S.J.; Choi, H.G.; Kim, S. Characterization of stearoyl-CoA desaturases from a psychrophilic antarctic copepod, Tigriopus kingsejongensis (2016), Mar. Biotechnol., 18, 564-574 .
[Yang 2017] Yang, C.; Lim, W.; Bazer, F.W.; Song, G. Oleic acid stimulation of motility of human extravillous trophoblast cells is mediated by stearoyl-CoA desaturase-1 activity (2017), Mol. Hum. Reprod., 23, 755-770 .
[Bai 2015] Bai, Y.; McCoy, J.G.; Levin, E.J.; Sobrado, P.; Rajashankar, K.R.; Fox, B.G.; Zhou, M. X-ray structure of a mammalian stearoyl-CoA desaturase (2015), Nature, 524, 252-256 .
[Rodriguez-Cuenca 2016] Rodriguez-Cuenca, S.; Whyte, L.; Hagen, R.; Vidal-Puig, A.; Fuller, M. Stearoyl-CoA desaturase 1 Is a key determinant of membrane lipid composition in 3T3-L1 adipocytes (2016), PLoS ONE, 11, e0162047 .
[Lyn 2014] Lyn, R.K.; Singaravelu, R.; Kargman, S.; OHara, S.; Chan, H.; Oballa, R.; Huang, Z.; Jones, D.M.; Ridsdale, A.; Russell, R.S.; Partridge, A.W.; Pezacki, J.P. Stearoyl-CoA desaturase inhibition blocks formation of hepatitis C virus-induced specialized membranes (2014), Sci. Rep., 4, 4549 .
[Chen 2016] Chen, L.; Ren, J.; Yang, L.; Li, Y.; Fu, J.; Li, Y.; Tian, Y.; Qiu, F.; Liu, Z.; Qiu, Y. Stearoyl-CoA desaturase-1 mediated cell apoptosis in colorectal cancer by promoting ceramide synthesis (2016), Sci. Rep., 6, 19665 .
[ALJohani 2017] ALJohani, A.M.; Syed, D.N.; Ntambi, J.M. Insights into stearoyl-CoA desaturase-1 regulation of systemic metabolism (2017), Trends Endocrinol. Metab., 28, 831-842 .